Type: non-coding RNA
Organism: Homo sapiens

Targets:
- [this non-coding RNA] destabilizes SHANK2 by post transcriptional regulation. PMID 29665782

Regulator: mir-137
Identifier: URS000232FB78_9606